3-(3,4-Dihydroxyphenyl)pyruvate (cpd02502) in ModelSEED biochemistry

formula C9H7O5, charge -1, mass 195.0; SMILES O=C([O-])C(=O)Cc1ccc(O)c(O)c1; InChIKey LQQFFJFGLSKYIR-UHFFFAOYSA-M

Synonyms: 3,4-Dihydroxyphenylpyruvate; 3,4-dihydroxyphenylpyruvate; 3-(3,4-dihydroxyphenyl)-2-oxo-propanoic acid; 3-(3,4-dihydroxyphenyl)-2-oxopropanoate

KEGG C04045; MetaCyc 34-DIHYDROXYPHENYLPYRUVATE; ChEBI 29055

Formed in:
- 2-Oxoglutarate + L-Dopa <=> L-Glutamate + 3-(3,4-Dihydroxyphenyl)pyruvate (rxn01496, EC 2.6.1.49)
- NAD + 3-(3,4-Dihydroxyphenyl)lactate <=> NADH + H+ + 3-(3,4-Dihydroxyphenyl)pyruvate (rxn02419, EC 1.1.1.237)
- O2 + 2 L-Dopa => 2 NH3 + 2 3-(3,4-Dihydroxyphenyl)pyruvate (rxn14282, EC 1.13.12.15)
- R(+)-3,4-dihydroxyphenyllactate + NAD-P-OR-NOP <=> H+ + 3-(3,4-Dihydroxyphenyl)pyruvate + NADH-P-OR-NOP (rxn48483)
- NAD + R(+)-3,4-dihydroxyphenyllactate <=> NADH + H+ + 3-(3,4-Dihydroxyphenyl)pyruvate (rxn54283)
Consumed in:
- NADPH + H+ + 3-(3,4-Dihydroxyphenyl)pyruvate <=> NADP + R(+)-3,4-dihydroxyphenyllactate (rxn24341, EC 1.1.1.237)
- H+ + 3-(3,4-Dihydroxyphenyl)pyruvate => CO2 + Protocatechuatealdehyde (rxn25957)